Superoxides (part 2 of 2)
Homo sapiens, Comparative Toxicogenomics Database, MeSH D013481

- MTNR1A mRNA promotes the reaction [Melatonin inhibits the reaction [[Hydrogen Peroxide results in increased positive regulation of reactive oxygen species biosynthetic process] which results in increased abundance of Superoxides]], in Retinal Pigment Epithelium, Cell Line (PMID 30404999)
- [Paraquat results in increased positive regulation of reactive oxygen species biosynthetic process] which results in increased abundance of Superoxides, in Neural Stem Cells, Cell Line, Tumor, Submitochondrial Particles (PMID 26686574)
- [Potassium Dichromate results in increased positive regulation of reactive oxygen species biosynthetic process] which results in increased abundance of Superoxides, in Erythrocytes (PMID 29665407)
- protocatechualdehyde inhibits the reaction [[Potassium Dichromate results in increased positive regulation of reactive oxygen species biosynthetic process] which results in increased abundance of Superoxides], in Erythrocytes (PMID 29665407)
- salvin inhibits the reaction [[Paraquat results in increased positive regulation of reactive oxygen species biosynthetic process] which results in increased abundance of Superoxides], in Neural Stem Cells, Cell Line, Tumor, Submitochondrial Particles (PMID 26686574)
- [sodium arsenite results in increased positive regulation of reactive oxygen species biosynthetic process] which results in increased abundance of Superoxides, in U937 Cells, Mitochondria (PMID 28703385)
- Curcumin inhibits the reaction [[Tetradecanoylphorbol Acetate results in increased positive regulation of superoxide anion generation] which results in increased abundance of Superoxides], in HL-60 Cells (PMID 10517978)
- [linderalactone results in increased positive regulation of superoxide anion generation] which results in increased abundance of Superoxides, in Ovary, Cell Line, Tumor, Mitochondria (PMID 33066004)
- [N-Formylmethionine Leucyl-Phenylalanine results in increased positive regulation of superoxide anion generation] which results in increased abundance of Superoxides, in Neutrophils (PMID 19559779)
- Qingdai compound inhibits the reaction [[N-Formylmethionine Leucyl-Phenylalanine results in increased positive regulation of superoxide anion generation] which results in increased abundance of Superoxides], in Neutrophils (PMID 19559779)
- [Tetradecanoylphorbol Acetate results in increased positive regulation of superoxide anion generation] which results in increased abundance of Superoxides, in HL-60 Cells (PMID 10517978)
- yakuchinone-A inhibits the reaction [[Tetradecanoylphorbol Acetate results in increased positive regulation of superoxide anion generation] which results in increased abundance of Superoxides], in HL-60 Cells (PMID 10517978)
- yakuchinone B inhibits the reaction [[Tetradecanoylphorbol Acetate results in increased positive regulation of superoxide anion generation] which results in increased abundance of Superoxides], in HL-60 Cells (PMID 10517978)
- [bioallethrin affects reactive oxygen species biosynthetic process] which results in increased abundance of Superoxides, in Erythrocytes (PMID 32097678)
- [2-(1-hydroxy-4-oxocyclohexa-2,5-dienyl)pyran-4-one affects reactive oxygen species metabolic process] which results in increased abundance of Superoxides, in Breast, Cell Line, Tumor, Mitochondria (PMID 34717963)
- [Acetylcysteine affects reactive oxygen species metabolic process] which results in decreased abundance of Superoxides, in Cornea, Epithelial Cells, Cell Line, Mitochondria (PMID 36786954)
- Arsenic Trioxide promotes the reaction [[[TVB-3664 co-treated with trametinib] results in increased reactive oxygen species metabolic process] which results in increased abundance of Superoxides], in Melanocytes, Cell Line, Tumor, Mitochondria (PMID 37072838)
- [arsenite affects reactive oxygen species metabolic process] which results in increased abundance of Superoxides, in U937 Cells, Mitochondria (PMID 37659621)
- [benzo(a)pyrene-1,6-quinone affects reactive oxygen species metabolic process] which results in increased abundance of Superoxides, in Endothelial Cells, Cell Line (PMID 31953210)
- [benzo(a)pyrene-1,6-quinone affects reactive oxygen species metabolic process] which results in increased abundance of Superoxides, in Endothelial Cells, Cell Line, Mitochondria (PMID 31953210)
- [benzo(a)pyrene-3,6-quinone affects reactive oxygen species metabolic process] which results in increased abundance of Superoxides, in Endothelial Cells, Cell Line (PMID 31953210)
- [benzo(a)pyrene-6,12-quinone affects reactive oxygen species metabolic process] which results in increased abundance of Superoxides, in Endothelial Cells, Cell Line (PMID 31953210)
- [Ivermectin results in increased reactive oxygen species metabolic process] which results in increased abundance of Superoxides, in Bone and Bones, Cell Line, Tumor, Mitochondria (PMID 36503300)
- [MCU protein co-treated with Ru 360] inhibits the reaction [[2-(1-hydroxy-4-oxocyclohexa-2,5-dienyl)pyran-4-one affects reactive oxygen species metabolic process] which results in increased abundance of Superoxides], in Breast, Cell Line, Tumor, Mitochondria (PMID 34717963)
- [mevastatin results in increased reactive oxygen species metabolic process] which results in increased abundance of Superoxides, in Heart, Fibroblasts, Cells, Cultured (PMID 39431643)
- NFE2L2 protein inhibits the reaction [[Particulate Matter affects reactive oxygen species metabolic process] which results in increased abundance of Superoxides], in Cornea, Epithelial Cells, Cell Line, Mitochondria (PMID 36786954)
- [NNMT protein affects reactive oxygen species metabolic process] which results in decreased abundance of Superoxides, in Neurons, Cell Line, Tumor (PMID 31909875)
- [Particulate Matter affects reactive oxygen species metabolic process] which results in increased abundance of Superoxides, in Cornea, Epithelial Cells, Cell Line, Mitochondria (PMID 36786954)
- [[Particulate Matter co-treated with 2-tert-butylhydroquinone] affects reactive oxygen species metabolic process] which results in increased abundance of Superoxides, in Cornea, Epithelial Cells, Cell Line, Mitochondria (PMID 36786954)
- [[Particulate Matter co-treated with 3-(4-methylphenylsulfonyl)-2-propenenitrile] affects reactive oxygen species metabolic process] which results in increased abundance of Superoxides, in Cornea, Epithelial Cells, Cell Line, Mitochondria (PMID 36786954)
- [Pyruvic Acid co-treated with Uridine co-treated with Ethidium] inhibits the reaction [[arsenite affects reactive oxygen species metabolic process] which results in increased abundance of Superoxides], in U937 Cells, Mitochondria (PMID 37659621)
- RELA protein affects the reaction [[Particulate Matter affects reactive oxygen species metabolic process] which results in increased abundance of Superoxides], in Cornea, Epithelial Cells, Cell Line, Mitochondria (PMID 36786954)
- Rotenone inhibits the reaction [[arsenite affects reactive oxygen species metabolic process] which results in increased abundance of Superoxides], in U937 Cells, Mitochondria (PMID 37659621)
- [sodium arsenite results in increased reactive oxygen species metabolic process] which results in decreased abundance of Superoxides, in HaCaT Cells, Cell Line, Transformed (PMID 26409248)
- [sodium arsenite results in increased reactive oxygen species metabolic process] which results in increased abundance of Superoxides, in HaCaT Cells (PMID 26409248)
- [[TVB-3664 co-treated with trametinib] results in increased reactive oxygen species metabolic process] which results in increased abundance of Superoxides, in Melanocytes, Cell Line, Tumor, Mitochondria (PMID 37072838)
- [[Vehicle Emissions results in increased abundance of Particulate Matter] which results in increased reactive oxygen species metabolic process] which results in increased abundance of Superoxides, in A549 Cells, Mitochondria (PMID 37832483)
- [[Vehicle Emissions results in increased abundance of Particulate Matter] which results in increased reactive oxygen species metabolic process] which results in increased abundance of Superoxides, in Bronchi, Epithelial Cells, Cell Line, Transformed, Mitochondria (PMID 37832483)
- 1-(5-Isoquinolinesulfonyl)-2-Methylpiperazine promotes the reaction [cystathionine ketimine promotes the reaction [[N-Formylmethionine Leucyl-Phenylalanine results in increased superoxide anion generation] which results in increased abundance of Superoxides]], in Neutrophils (PMID 10708546)
- 1-(5-Isoquinolinesulfonyl)-2-Methylpiperazine promotes the reaction [N-acetyl-S-(3-oxo-3-carboxy-n-propyl)cysteine promotes the reaction [[N-Formylmethionine Leucyl-Phenylalanine results in increased superoxide anion generation] which results in increased abundance of Superoxides]], in Neutrophils (PMID 10708546)
- [1-Methyl-4-phenylpyridinium affects superoxide anion generation] which results in increased abundance of Superoxides, in Neurons, Cell Line, Tumor, Mitochondria (PMID 36174668)
- [27-hydroxycholesterol affects superoxide anion generation] which results in increased abundance of Superoxides, in Hep G2 Cells (PMID 33880675)
- 4-aminophenol inhibits the reaction [[Tetradecanoylphorbol Acetate affects superoxide anion generation] which results in increased abundance of Superoxides], in HL-60 Cells (PMID 36184561)
- [4-Nitroquinoline-1-oxide results in increased superoxide anion generation] which results in increased abundance of Superoxides, in HeLa Cells (PMID 31162603)
- 6-hydroxy-2,5,7,8-tetramethylchroman-2-carboxylic acid affects the reaction [[Tetradecanoylphorbol Acetate affects superoxide anion generation] which results in increased abundance of Superoxides], in HL-60 Cells (PMID 36184561)
- Acetaminophen affects the reaction [[Tetradecanoylphorbol Acetate affects superoxide anion generation] which results in increased abundance of Superoxides], in HL-60 Cells (PMID 36184561)
- Acetylcysteine inhibits the reaction [[Antimycin A affects superoxide anion generation] which results in increased abundance of Superoxides], in Tongue, Cell Line, Tumor, Mitochondria (PMID 32662599)
- [Aflatoxin B1 affects superoxide anion generation] which results in increased abundance of Superoxides, in Caco-2 Cells (PMID 32106047)
- allyl sulfide inhibits the reaction [Arachidonic Acid promotes the reaction [[CYP2E1 protein affects superoxide anion generation] which results in increased abundance of Superoxides]], in Hep G2 Cells, Intracellular Space (PMID 22486562)
- [altertoxin II affects superoxide anion generation] which results in increased abundance of Superoxides, in THP-1 Cells (PMID 32022557)
- [Antimycin A affects superoxide anion generation] which results in increased abundance of Superoxides, in Gingiva, Cell Line, Tumor, Mitochondria (PMID 32662599)
- [Antimycin A affects superoxide anion generation] which results in increased abundance of Superoxides, in Tongue, Cell Line, Tumor, Mitochondria (PMID 32662599)
- Arachidonic Acid promotes the reaction [[CYP2E1 protein affects superoxide anion generation] which results in increased abundance of Superoxides], in Hep G2 Cells, Intracellular Space (PMID 22486562)
- Ascorbic Acid inhibits the reaction [[Paraquat affects superoxide anion generation] which results in increased abundance of Superoxides], in A549 Cells (PMID 33592258)
- aspirin eugenol ester inhibits the reaction [[Paraquat affects superoxide anion generation] which results in increased abundance of Superoxides], in A549 Cells (PMID 33592258)
- [benzo(a)pyrene-1,6-quinone affects superoxide anion generation] which results in increased abundance of Superoxides, in Endothelial Cells, Cell Line, Mitochondria (PMID 31953210)
- [benzo(a)pyrene-1,6-quinone affects superoxide anion generation] which results in increased abundance of Superoxides, in Endothelial Cells, Cell Line (PMID 31953210)
- [benzo(a)pyrene-3,6-quinone affects superoxide anion generation] which results in increased abundance of Superoxides, in Endothelial Cells, Cell Line (PMID 31953210)
- [benzo(a)pyrene-6,12-quinone affects superoxide anion generation] which results in increased abundance of Superoxides, in Endothelial Cells, Cell Line (PMID 31953210)
- [bisphenol A affects superoxide anion generation] which results in increased abundance of Superoxides, in Podocytes, Cell Line, Transformed (PMID 33024228)
- [bisphenol AF affects superoxide anion generation] which results in increased abundance of Superoxides, in Blood Platelets (PMID 33662508)
- [brilliant green results in decreased superoxide anion generation] which results in decreased abundance of Superoxides, in Breast, MCF-7 Cells (PMID 26177467)
- [Cholesterol analog affects superoxide anion generation] which results in increased abundance of Superoxides, in THP-1 Cells (PMID 32022557)
- Cholesterol analog promotes the reaction [[altertoxin II affects superoxide anion generation] which results in increased abundance of Superoxides], in THP-1 Cells (PMID 32022557)
- cyclosporin H inhibits the reaction [[N-Formylmethionine Leucyl-Phenylalanine results in increased superoxide anion generation] which results in increased abundance of Superoxides], in Neutrophils (PMID 34144024)
- [CYP2E1 protein affects superoxide anion generation] which results in increased abundance of Superoxides, in Hep G2 Cells, Intracellular Space (PMID 22486562)
- Cystathionine inhibits the reaction [[Homocysteine affects superoxide anion generation] which results in increased abundance of Superoxides], in Human Umbilical Vein Endothelial Cells, Mitochondria (PMID 31885769)
- cystathionine ketimine promotes the reaction [[N-Formylmethionine Leucyl-Phenylalanine results in increased superoxide anion generation] which results in increased abundance of Superoxides], in Neutrophils (PMID 10708546)
- epsilon-viniferin inhibits the reaction [[N-Formylmethionine Leucyl-Phenylalanine results in increased superoxide anion generation] which results in increased abundance of Superoxides], in Neutrophils (PMID 34144024)
- [Ethanol affects superoxide anion generation] which results in increased abundance of Superoxides, in Hepatocytes, Cell Line, Transformed (PMID 34474091)
- Genistein inhibits the reaction [cystathionine ketimine promotes the reaction [[N-Formylmethionine Leucyl-Phenylalanine results in increased superoxide anion generation] which results in increased abundance of Superoxides]], in Neutrophils (PMID 10708546)
- Genistein inhibits the reaction [N-acetyl-S-(3-oxo-3-carboxy-n-propyl)cysteine promotes the reaction [[N-Formylmethionine Leucyl-Phenylalanine results in increased superoxide anion generation] which results in increased abundance of Superoxides]], in Neutrophils (PMID 10708546, 9437538)
- [Gentian Violet results in decreased superoxide anion generation] which results in decreased abundance of Superoxides, in Breast, MCF-7 Cells (PMID 26177467)
- herbimycin inhibits the reaction [N-acetyl-S-(3-oxo-3-carboxy-n-propyl)cysteine promotes the reaction [[N-Formylmethionine Leucyl-Phenylalanine results in increased superoxide anion generation] which results in increased abundance of Superoxides]], in Neutrophils (PMID 9437538)
- [Homocysteine affects superoxide anion generation] which results in increased abundance of Superoxides, in Human Umbilical Vein Endothelial Cells, Mitochondria (PMID 31885769)
- [Hydrogen Peroxide affects superoxide anion generation] which results in increased abundance of Superoxides, in Blood Platelets (PMID 33662508)
- [Hydrogen Peroxide affects superoxide anion generation] which results in increased abundance of Superoxides, in Hep G2 Cells (PMID 20433247)
- [Isoniazid affects superoxide anion generation] which results in increased abundance of Superoxides, in Hep G2 Cells (PMID 20433247)
- [Menthol affects superoxide anion generation] which results in increased abundance of Superoxides, in Lung, Epithelial Cells, Cell Line, Mitochondria (PMID 32950532)
- [methyl-beta-cyclodextrin analog affects superoxide anion generation] which results in increased abundance of Superoxides, in THP-1 Cells (PMID 32022557)
- methyl-beta-cyclodextrin analog promotes the reaction [[altertoxin II affects superoxide anion generation] which results in increased abundance of Superoxides], in THP-1 Cells (PMID 32022557)
- methyl-beta-cyclodextrin inhibits the reaction [[altertoxin II affects superoxide anion generation] which results in increased abundance of Superoxides], in THP-1 Cells (PMID 32022557)
- MIR29A inhibits the reaction [[1-Methyl-4-phenylpyridinium affects superoxide anion generation] which results in increased abundance of Superoxides], in Neurons, Cell Line, Tumor, Mitochondria (PMID 36174668)
- N-(4-tert-butylphenyl)-4-(3-chloropyridin-2-yl)tetrahydropyrazine-1(2H)-carboxamide inhibits the reaction [[Menthol affects superoxide anion generation] which results in increased abundance of Superoxides], in Lung, Epithelial Cells, Cell Line, Mitochondria (PMID 32950532)
- N-acetyl-S-(3-oxo-3-carboxy-n-propyl)cysteine promotes the reaction [[N-Formylmethionine Leucyl-Phenylalanine results in increased superoxide anion generation] which results in increased abundance of Superoxides], in Neutrophils (PMID 10708546, 9437538)
- [N-Formylmethionine Leucyl-Phenylalanine results in increased superoxide anion generation] which results in increased abundance of Superoxides, in Neutrophils (PMID 10708546, 34144024, 9437538)
- [Palmitic Acid results in increased superoxide anion generation] which results in increased abundance of Superoxides, in Granulosa Cells, Cell Line, Tumor, Mitochondria (PMID 40023272)
- [Paraquat affects superoxide anion generation] which results in increased abundance of Superoxides, in A549 Cells (PMID 33592258)
- [Paraquat results in increased superoxide anion generation] which results in increased abundance of Superoxides, in HeLa Cells (PMID 31162603)
- pterostilbene inhibits the reaction [[Ethanol affects superoxide anion generation] which results in increased abundance of Superoxides], in Hepatocytes, Cell Line, Transformed (PMID 34474091)
- RIPK3 protein inhibits the reaction [pterostilbene inhibits the reaction [[Ethanol affects superoxide anion generation] which results in increased abundance of Superoxides]], in Hepatocytes, Cell Line, Transformed (PMID 34474091)
- [Rotenone affects superoxide anion generation] which results in increased abundance of Superoxides, in Lung, Epithelial Cells, Cell Line, Mitochondria (PMID 32950532)
- Staurosporine promotes the reaction [N-acetyl-S-(3-oxo-3-carboxy-n-propyl)cysteine promotes the reaction [[N-Formylmethionine Leucyl-Phenylalanine results in increased superoxide anion generation] which results in increased abundance of Superoxides]], in Neutrophils (PMID 9437538)
- [Sterigmatocystin affects superoxide anion generation] which results in increased abundance of Superoxides, in Neurons, Cell Line, Tumor, Mitochondria (PMID 32553934)
- tempol inhibits the reaction [[titanium dioxide affects superoxide anion generation] which results in increased abundance of Superoxides], in A549 Cells, Cell Nucleus (PMID 33064449)
- [tempol results in decreased superoxide anion generation] which results in decreased abundance of Superoxides, in Breast, MCF-7 Cells (PMID 26177467)
- [Tetradecanoylphorbol Acetate affects superoxide anion generation] which results in increased abundance of Superoxides, in HL-60 Cells (PMID 36184561)
- [Tetradecanoylphorbol Acetate results in increased superoxide anion generation] which results in increased abundance of Superoxides, in Neutrophils (PMID 34144024)
- [thymoquinone affects superoxide anion generation] which results in increased abundance of Superoxides, in Kidney, Cell Line, Tumor, Intracellular Space (PMID 31298468)
- [titanium dioxide affects superoxide anion generation] which results in increased abundance of Superoxides, in A549 Cells, Cell Nucleus (PMID 33064449)
- [Trp-Lys-Tyr-Met-Val-Met results in increased superoxide anion generation] which results in increased abundance of Superoxides, in Neutrophils (PMID 34144024)
- tryptophyl-arginyl-tryptophyl-tryptophyl-tryptophyl-tryptophanamide promotes the reaction [epsilon-viniferin inhibits the reaction [[N-Formylmethionine Leucyl-Phenylalanine results in increased superoxide anion generation] which results in increased abundance of Superoxides]], in Neutrophils (PMID 34144024)
- [versicolorin A affects superoxide anion generation] which results in increased abundance of Superoxides, in Caco-2 Cells (PMID 32106047)
- Vitamin E inhibits the reaction [Arachidonic Acid promotes the reaction [[CYP2E1 protein affects superoxide anion generation] which results in increased abundance of Superoxides]], in Hep G2 Cells, Intracellular Space (PMID 22486562)
- [1,12-benzoperylene results in increased superoxide metabolic process] which results in increased abundance of Superoxides, in Lung, Cell Line, Transformed (PMID 39701484)
- Acetylcysteine inhibits the reaction [[1,12-benzoperylene results in increased superoxide metabolic process] which results in increased abundance of Superoxides], in Lung, Cell Line, Transformed (PMID 39701484)
- [Ivermectin affects superoxide metabolic process] which results in increased abundance of Superoxides, in Bone and Bones, Cell Line, Tumor, Mitochondria (PMID 36503300)
